Pathway figure: “Exhaustion” of T cells in Leishmania sp
Paper: Concomitant immunity in persistent Leishmania infections: could it represent an evolutionary balance and a vaccine target?. Francesca Divenuto, et al. Parasit Vectors. 2026;19(NA). PMC12801518, F2
Text mining of the figure suggests these Homo sapiens genes: IL10, HAVCR2, IL12A, IL12B, LAG3, PDCD1, RPL17, CD274

Caption: “Exhaustion” of T cells in Leishmania sp. infection. IL-10 released by Leishmania-infected macrophages causes inhibition of IFN-γ and IL-12 production by CD4+ lymphocytes. The PD-1/PD-L1 pathway is involved in the mechanism of T cell depletion, and IL-35 production by Treg plays a central role in T cell exhaustion by inducing the expression of lymphocyte activation gene 3 (LAG-3), T cell immunoglobulin and mucin protein-3 (TIM-3), and programmed death-1 (PD-1) receptors
